Respiratory chain complex I (subcomplex I alpha), mitochondrial
Organism: Bos taurus
Source: CORUM 5.0

Subunits:
- MT-ND6
- NDUFA1
- NDUFA10
- NDUFA11
- NDUFA12
- NDUFA13
- NDUFA2
- NDUFA3
- NDUFA5
- NDUFA6
- NDUFA7
- NDUFA8
- NDUFA9
- NDUFAB1
- NDUFB4
- NDUFB7
- NDUFS1
- NDUFS2
- NDUFS3
- NDUFS6
- NDUFS7
- NDUFS8
- NDUFV1
- NDUFV2
- NDUFV3